Organism: Homo sapiens
Category: Metabolic

Summary:
Ketobemidone is mainly metabolized by conjugation of the phenolic hydroxyl group, and by N-desmethylation. Only about 13-24% is excreted unchanged after iv. administration. Ketobemidone (Cliradon, Ketogan, Ketodur, Cymidon, Ketorax, &c.) is a powerful opioid analgesic. It also has some NMDA-antagonist properties. This makes it useful for some types of pain that don't respond well to other opioids. The most commonly cited equalisation ratio for analgesic doses is 25 mg of ketobemidone hydrobromide to 60 mg of morphine hydrochloride or sulfate and circa 8 mg of ketobemidone by injection. (DrugBank)

Proteins:
Canalicular multispecific organic anion transporter 2 (ABCC3, O15438); Prostaglandin G/H synthase 1 (PTGS1, P23219); Cytochrome P450 2C9 (CYP2C9, P11712); Cytochrome P450 3A4 (CYP3A4, P08684)

Compounds and other labels in the diagram:
Ketobemidone

References:
PMID 29126136

Pathway: Ketobemidone metabolic pathway (PW124572)